Heme O biosynthesis in Methylobacillus flagellatus (strain ATCC 51484 / DSM 6875 / VKM B-1610 / KT)

Class: Porphyrin-containing compound metabolism

Sub-pathway: heme O from protoheme
Step 1 of 1: Protoheme IX farnesyltransferase, gene ctaB (Mfla_1291), UniProt Q1H1S8, EC 2.5.1.141
  heme b + (2E,6E)-farnesyl diphosphate + H2O = Fe(II)-heme o + diphosphate [RHEA:28070]
  Location: Cell inner membrane; Multi-pass membrane protein
  Evidence for the pathway: by sequence model
